Text mining of the figure suggests these Homo sapiens genes: NDP

Caption: Intracellular activation pathway for nucleobase (NB) or nucleoside (N) analogues and nucleoside 5’-mono- (NMP), -di- (NDP), or -triphosphate (NTP) prodrugs. NB and N can traverse the cell membrane by passive or facilitated diffusion while nucleotides are held back due to their negative charges. Host phosphatases dephosphorylate NMPs, NDPs and NTPs. In the form of prodrugs, these nucleotides are protected from dephosphorylation and the charges are masked; therefore, the prodrugs can pass the cell membrane. Inside the cell, N or NB are metabolized by host enzymes via NMP and NDP to the antivirally active NTP form. Due to insufficient substrate properties of the analogues towards the host enzymes, one or more of these steps may be blocked. Prodrugs are activated intracellularly by ubiquitous host enzymes or chemical reactions and can thus overcome metabolic bottlenecks and deliver the active metabolite.
Paper: Targeting viral genome synthesis as broad-spectrum approach against RNA virus infections. Johanna Huchting. Antivir Chem Chemother. 2020;28:2040206620976786. PMC7734526, Figure 13
Pathway figure: Intracellular activation pathway for nucleobase (NB) or nucleoside (N) analogues and nucleoside 5’-mono- (NMP), -di- (NDP), or -triphosphate (NTP) prodrugs
